*Pyrimidine Metabolism in Leishmania major strain Friedlin
Subsystem of OptFlux repository model iAC560, a genome-scale metabolic model of Leishmania major strain Friedlin. It holds 43 reactions and 16 genes.

1. aspartate carbamoyltransferase (ASPCT), EC 2.1.3.2
   L Aspartate + Carbamoyl phosphate → N Carbamoyl L aspartate + H + Phosphate  (cytosol)
   Genes: LmjF16.0540

2. dihydroorotase (DHORTS), EC 3.5.2.3
   S Dihydroorotate + H2O ⇌ N Carbamoyl L aspartate + H  (cytosol)
   Genes: LmjF16.0580

3. CTP synthase (NH3) (CTPS1n), EC 6.3.4.2
   ATP + Ammonium + UTP → ADP + CTP + 2 H + Phosphate  (nucleus)
   Genes: LmjF20.0560

4. CTP synthase (glutamine) (CTPS2n), EC 6.3.4.2
   ATP + L Glutamine + H2O + UTP → ADP + CTP + L Glutamate + 2 H + Phosphate  (nucleus)
   Genes: LmjF20.0560

5. cytidine deaminase (CYTD1), EC 3.5.4.5
   Cytidine + H2O → Ammonia + Uridine  (cytosol)
   Genes: LmjF17.0360

6. uridine kinase (ATP:Uridine) (URIK1), EC 2.7.1.48
   ATP + Uridine → ADP + H + UMP  (cytosol)
   Genes: LmjF31.2470

7. UMP kinase (UMPK), EC 2.7.4.14, 2.7.4.22, 2.7.4.4
   ATP + UMP ⇌ ADP + UDP  (cytosol)

8. uracil phosphoribosyltransferase (UPPRTr), EC 2.4.2.9
   5 Phospho alpha D ribose 1 diphosphate + Uracil ⇌ Diphosphate + UMP  (cytosol)
   Genes: LmjF34.1040

9. uridine kinase (GTP:Uridine) (URIK2), EC 2.7.1.48
   GTP + Uridine → GDP + H + UMP  (cytosol)
   Genes: LmjF31.2470

10. uridine kinase (ITP:Uridine) (URIK3), EC 2.7.1.48
   ITP + Uridine → H + IDP + UMP  (cytosol)
   Genes: LmjF31.2470

11. uridine kinase (UTP:Uridine) (URIK4), EC 2.7.1.48
   Uridine + UTP → H + UDP + UMP  (cytosol)
   Genes: LmjF31.2470

12. uridine kinase (dATP:Uridine) (URIK5), EC 2.7.1.48
   dATP + Uridine → dADP + H + UMP  (cytosol)
   Genes: LmjF31.2470

13. uridine kinase (dGTP:Uridine) (URIK6), EC 2.7.1.48
   dGTP + Uridine → dGDP + H + UMP  (cytosol)
   Genes: LmjF31.2470

14. uridine kinase (dTTP:Uridine) (URIK7), EC 2.7.1.48
   dTTP + Uridine → dTDP + H + UMP  (cytosol)
   Genes: LmjF31.2470

15. dTMP kinase (DTMPK), EC 2.7.4.9
   ATP + dTMP ⇌ ADP + dTDP  (cytosol)
   Genes: LmjF10.0060

16. uridine kinase (dCTP:Uridine) (URIK8), EC 2.7.1.48
   dCTP + Uridine → dCDP + H + UMP  (cytosol)
   Genes: LmjF31.2470

17. cytidylate kinase (dCMP) (CYTK2), EC 2.7.4.14
   ATP + dCMP ⇌ ADP + dCDP  (cytosol)

18. uridine kinase (dUTP:Uridine) (URIK9), EC 2.7.1.48
   dUTP + Uridine → dUDP + H + UMP  (cytosol)
   Genes: LmjF31.2470

19. cytidine kinase (ATP) (CYTDK1), EC 2.7.1.213, 2.7.1.48
   ATP + Cytidine → ADP + CMP + H  (cytosol)
   Genes: LmjF31.2470

20. cytidine kinase (GTP) (CYTDK2), EC 2.7.1.213, 2.7.1.48
   Cytidine + GTP → CMP + GDP + H  (cytosol)
   Genes: LmjF31.2470

21. cytidine kinase (ITP) (CYTDK3)
   Cytidine + ITP → CMP + H + IDP  (cytosol)
   Genes: LmjF31.2470

22. cytidine kinase (UTP) (CYTDK4), EC 2.7.1.48
   Cytidine + UTP → CMP + H + UDP  (cytosol)
   Genes: LmjF31.2470

23. cytidine kinase (dATP) (CYTDK5), EC 2.7.1.48
   Cytidine + dATP → CMP + dADP + H  (cytosol)
   Genes: LmjF31.2470

24. cytidine kinase (dGTP) (CYTDK6), EC 2.7.1.48
   Cytidine + dGTP → CMP + dGDP + H  (cytosol)
   Genes: LmjF31.2470

25. cytidine kinase (dTTP) (CYTDK7), EC 2.7.1.48
   Cytidine + dTTP → CMP + dTDP + H  (cytosol)
   Genes: LmjF31.2470

26. cytidine kinase (dCTP) (CYTDK8), EC 2.7.1.48
   Cytidine + dCTP → CMP + dCDP + H  (cytosol)
   Genes: LmjF31.2470

27. cytidine kinase (dUTP) (CYTDK9), EC 2.7.1.48
   Cytidine + dUTP → CMP + dUDP + H  (cytosol)
   Genes: LmjF31.2470

28. cytidylate kinase (CMP) (CYTK1), EC 2.7.4.14
   ATP + CMP ⇌ ADP + CDP  (cytosol)

29. cytidylate kinase (CMP) (CYTK1n), EC 2.7.4.14
   ATP + CMP ⇌ ADP + CDP  (nucleus)

30. dCMP deaminase (DCMPDA2), EC 3.5.4.12
   dCMP + H + H2O ⇌ dUMP + Ammonium  (cytosol)

31. thymidylate synthase (TMDS), EC 2.1.1.45
   dUMP + 5 10 Methylenetetrahydrofolate → 7 8 Dihydrofolate + dTMP  (cytosol)
   Genes: LmjF06.0860

32. dihydrofolate reductase (DHFR), EC 1.5.1.3
   7 8 Dihydrofolate + H + Nicotinamide adenine dinucleotide phosphate reduced ⇌ NADP+ + 5 6 7 8 Tetrahydrofolate  (cytosol)
   Genes: LmjF06.0860

33. deoxycytidine deaminase (DCYTD1), EC 3.5.4.5
   Deoxycytidine + H2O → Deoxyuridine + Ammonia  (cytosol)
   Genes: LmjF17.0360

34. dihydoorotic acid dehydrogenase (DHORD1), EC 1.3.3.1
   S Dihydroorotate + O2 ⇌ Hydrogen peroxide + Orotate  (cytosol)
   Genes: LmjF16.0530

35. deoxyuridine kinase (ATP:Deoxyuridine) (DURIK1m), EC 2.7.1.21
   ATP + Deoxyuridine ⇌ ADP + dUMP + H  (mitochondria)
   Genes: LmjF21.1210

36. dUTP diphosphatase (DUTPDPm), EC 3.6.1.23
   dUTP + H2O → dUMP + H + Diphosphate  (mitochondria)
   Genes: LmjF06.0560

37. dUTP diphosphatase (DUTPDPn), EC 3.6.1.23
   dUTP + H2O → dUMP + H + Diphosphate  (nucleus)
   Genes: LmjF06.0560

38. orotidine-5'-phosphate decarboxylase, glycosomal (OMPDCg), EC 4.1.1.23
   H + Orotidine 5 phosphate → CO2 + UMP  (glycosome)
   Genes: LmjF16.0550

39. orotate phosphoribosyltransferase, glycosomal (ORPTg), EC 2.4.2.10
   Orotidine 5 phosphate + Diphosphate ⇌ Orotate + 5 Phospho alpha D ribose 1 diphosphate  (glycosome)
   Genes: LmjF16.0550

40. pseudouridylate synthase (PSUDS), EC 4.2.1.70
   alpha D Ribose 5 phosphate + Uracil → H2O + Pseudouridine 5 phosphate  (cytosol)
   Genes: LmjF26.0420 or LmjF30.1550 or LmjF36.1660

41. thymidine kinase (ATP:thymidine) (TMDK1m), EC 2.7.1.21
   ATP + Thymidine → ADP + dTMP + H  (mitochondria)
   Genes: LmjF21.1210

42. thymidine phosphorylase (TMDPP), EC 2.4.2.4
   Phosphate + Thymidine ⇌ 2 Deoxy D ribose 1 phosphate + Thymine  (cytosol)

43. Uridine ribohydrolase (URIRHn), EC 3.2.2.3
   H2O + Uridine ⇌ D Ribose + Uracil  (nucleus)
   Genes: LmjF18.0480